A drug

Properties:
Formula: C11H9I3N2O4
Exact mass: 613.7696
Mol weight: 613.91

Efficacy:
Diagnostic aid (radiopaque medium)

Interactions:
DDI search

Name of this drug: Iothalamic acid (USP)
KEGG drug D01258
Also called: Iotalamic acid (JP18/INN)

Classification:
Anatomical Therapeutic Chemical (ATC) classification > V VARIOUS > V08 CONTRAST MEDIA > V08A X-RAY CONTRAST MEDIA, IODINATED > V08AA Watersoluble, nephrotropic, high osmolar X-ray contrast media > V08AA04 Iotalamic acid
Drugs listed in the Japanese Pharmacopoeia > Chemicals

Comment:
ATC code: V08AA04
Chemical structure group: DG01175
Product (DG01175): D01999<US> D04595<US>

Cross-references:
CAS: 2276-90-6
PubChem: 7848321
LigandBox: D01258
NIKKAJI: J7.384I
